4-coumarate hydratase/lyase
EC 4.1.2.66
Class: Lyases > Carbon-carbon lyases > Aldehyde-lyases
Systematic name: 4-coumarate acetate-lyase (4-hydroxybenzaldehyde-forming)
Also called: 4-hydroxybenzaldehyde synthase; 4HBS

Reaction
- 4-coumarate + H2O = 4-hydroxybenzaldehyde + acetate (overall reaction)
- (1a) 4-coumarate + H2O = 3-hydroxy-3-(4-hydroxyphenyl)propanoate
- (1b) 3-hydroxy-3-(4-hydroxyphenyl)propanoate = 4-hydroxybenzaldehyde + acetate

Reactions in KEGG
- 4-Coumarate + H2O <=> 4-Hydroxybenzaldehyde + Acetate (R13289)
- 4-Coumarate + H2O <=> 3-Hydroxy-3-(4-hydroxyphenyl)propanoate (R13287)
- 3-Hydroxy-3-(4-hydroxyphenyl)propanoate <=> 4-Hydroxybenzaldehyde + Acetate (R13288)

Substrates
- 4-coumarate; H2O; 3-hydroxy-3-(4-hydroxyphenyl)propanoate

Products
- 4-hydroxybenzaldehyde; acetate; 3-hydroxy-3-(4-hydroxyphenyl)propanoate

Comment
- The enzyme has been purified from vanilla pods of the orchid Vanilla planifolia. It is highly specific for 4-coumarate. Similar compounds such as cinnamate, caffeate, sinapate and o-coumarate are not substrates.

History
- EC 4.1.2.66 created 2024

References
- Podstolski A et al. Unusual 4-hydroxybenzaldehyde synthase activity from tissue cultures of the vanilla orchid Vanilla planifolia. Phytochemistry 61:611-20 (2002) PMID:12423881
